MNXR97049: Cytidylate kinase (dCMP,dGTP)

Reaction: dCMP (MNXM266) + dGTP (MNXM344) = dCDP (MNXM411) + dGDP (MNXM436)
Mass and charge balanced.
Compounds:
- dCMP (MNXM266; chebi:57566), C9H12N3O7P, charge -2, SMILES NC1=NC(=O)N([C@H]2C[C@H](O)[C@@H](COP(=O)([O-])[O-])O2)C=C1
- dGTP (MNXM344; chebi:61429), C10H12N5O13P3, charge -4, SMILES NC1=NC2=C(N=CN2[C@H]2C[C@H](O)[C@@H](COP(=O)([O-])OP(=O)([O-])OP(=O)([O-])[O-])O2)C(=O)N1
- dCDP (MNXM411; chebi:58593), C9H12N3O10P2, charge -3, SMILES NC1=NC(=O)N([C@H]2C[C@H](O)[C@@H](COP(=O)([O-])OP(=O)([O-])[O-])O2)C=C1
- dGDP (MNXM436; chebi:58595), C10H12N5O10P2, charge -3, SMILES NC1=NC2=C(N=CN2[C@H]2C[C@H](O)[C@@H](COP(=O)([O-])OP(=O)([O-])[O-])O2)C(=O)N1

The same reaction in each source database:
- BiGG CYTK11 (Cytidylate kinase (dCMP,dGTP)): DCDP C9H12N3O10P2 + DGDP C10H12N5O10P2 = DCMP C9H12N3O7P + DGTP C10H12N5O13P3
- BiGG CYTK11n (Cytidylate kinase (dCMP,dGTP),nuclear): DCDP C9H12N3O10P2 + DGDP C10H12N5O10P2 = DCMP C9H12N3O7P + DGTP C10H12N5O13P3
- VMH CYTK11: dGTP + dCMP => dGDP + dCDP
- VMH CYTK11n: dGTP + dCMP => dGDP + dCDP
